MNXR194314: reaction in the MetaNetX namespace

Reaction: O2 (MNXM735438) + (7S)-hydroperoxy-(4Z,8E,10Z,13Z,16Z,19Z)-docosahexaenoate (MNXM748127) = (7S,14S)-dihydroperoxy-(4Z,8E,10Z,12E,16Z,19Z)-docosahexaenoate (MNXM746105)
Mass and charge balanced.

The same reaction in each source database:
- Rhea 64724: (7S)-hydroperoxy-(4Z,8E,10Z,13Z,16Z,19Z)-docosahexaenoate + O2 = (7S,14S)-dihydroperoxy-(4Z,8E,10Z,12E,16Z,19Z)-docosahexaenoate
